EC 2.7.11.1: non-specific serine/threonine protein kinase (BRENDA) (part 20 of 28)

Protein in Arabidopsis thaliana: SRK2A (P43291) [Theologis 2000]; CTR1 (Q05609) [Kieber 1993, Tabata 2000]; PHOT1 (O48963) [Christie 1999, Christie 1998, Huala 1997]; ATPK1 (P42818) [Mizoguchi 1995, Zhang 1994a, Zhang 1994b]; SRK2A (P43291), SRK2G (P43292) [Park 1993]; SRK2G (P43292) [Kotani 1997]; CPK1 (Q06850), CKA1 (Q08467) (CKA1 (Q08467): alpha chain 1) [Nakamura 1997]; CPK1 (Q06850) [Harper 1993]; KIN10 (Q38997) [Le Guen 1994, Le Guen 1992]; CKL1 (P42158) [Mayer 1999, Mindrinos 1994]; CKA2 (Q08466), CKA1 (Q08467) (CKA2 (Q08466): alpha chain 2; CKA1 (Q08467): alpha chain 1) [Mizoguchi 1993]; PHOT1 (O48963), ATPK1 (P42818), CKA2 (Q08466), ATPK2 (Q39030) (CKA2 (Q08466): alpha chain 2) [Salanoubat 2000]; D6PKL2 (Q39183) [Asamizu 1998, Hayashida 1993]; studied in [Matsuoka 2005, Mulekar 2015a, Trotta 2016b, Kang 2020]; CPK1 (Q06850) (isozyme CPK1) [handran 2006]; 14 isozymes of the three main CDPK subgroups: CPKs 2, 4, 5, 11 and 25 from subgroup 1, CPKs 3, 9 and 19 from subgroup 2, and CPKs 7, 8, 10, 13, 30 and 32 from subgroup 3 [Boudsocq 2012]; CPK21 (Q9ZSA2) [Franz 2011]; genes cka1, cka2, cka3, and cka4 encoding the four subunits [Lu 2011]; CKA4 (O64816) [Mulekar 2015b]; KIN10 (Q38997) (catalytic subunit of the probable trimeric SNF1-related protein kinase (SnRK) complex) [Caldo 2019]
Natural substrates and products in Arabidopsis thaliana: NPH1 is an autophosphorylating flavoprotein photoreceptor mediating phototropic responses in higher plants [Christie 1998]; enzyme may function in the adaptation of plant cells to cold or high-salt conditions [Mizoguchi 1995]; may function in the adaptation of plant cells to cold or high-salt conditions [Mizoguchi 1995]; atpk1 is involved in the control of plant growth and development [Zhang 1994b]; may play an important role in a signal transduction cascade regulating gene expression and carbohydrate metabolism [Le Guen 1994]; photoregulation of phototropin, overview [Matsuoka 2005]; ATP + CIRCADIAN CLOCK ASSOCIATED1 -> ADP + phosphorylated CIRCADIAN CLOCK ASSOCIATED1 (transcription factor CIRCADIAN CLOCK ASSOCIATED1, i.e. CCA1) [Lu 2011]; ATP + a protein -> ADP + a phosphoprotein [Mulekar 2015a]; ATP + light-harvesting complex II -> ADP + phospho-light-harvesting complex II [Trotta 2016b]
Substrates and products in Arabidopsis thaliana: ATP + protein -> ADP + phosphoprotein (blue light-dependent autophosphorylating) [Christie 1999]; ATP + protein -> ADP + phosphoprotein (autophosphorylation) [Christie 1998]; ATP + plant ribosomal proteins -> ADP + phosphorylated plant ribosomal proteins (two plant ribosomal proteins of 14000 Da and 16000 Da can be phosphorylated by the Atpk1 protein kinase) [Zhang 1994a]; ATP + histone III -> ADP + phosphorylated histone III [Harper 1993]; casein + ATP -> phosphorylated casein + ADP [Mizoguchi 1993]; casein + GTP -> phosphorylated casein + GDP [Mizoguchi 1993]; ATP + casein -> ADP + phosphorylated casein (the chromophoric domain light-oxygen-voltage-sensing 2 LOV2 of phototropin acts as a blue light-regulated molecular switch) [Matsuoka 2005]; enzyme assay under dim red light conditions, phototropin performs autophosphorylation [Matsuoka 2005]; ATP + histone -> ADP + phosphorylated histone [Boudsocq 2012, Franz 2011]; ATP + syntide-2 -> ADP + phosphorylated syntide-2 (very low activity with iozyme CPK13, higher activity with isozyme CPK19, isozyme specific activities, overview) [Boudsocq 2012]; ATP + syntide2 -> ADP + phosphorylated syntide2 [Franz 2011]; ATP + CIRCADIAN CLOCK ASSOCIATED1 -> ADP + phosphorylated CIRCADIAN CLOCK ASSOCIATED1 [Lu 2011]; ATP + WheIF4B protein -> ADP + phospho-WheIF4B protein (recombinant artificial substrate) [Mulekar 2015b]; ATP + histone 3 -> ADP + phosphorylated histone 3 (histone 3 is phosphorylated at threonine 3) [Kang 2020]; ATP + CTP:phosphocholine cytidylyltransferase -> diphosphate + phosphorylated CTP:phosphocholine cytidylyltransferase (the enzyme mediates the phosphorylation and concomitant inhibition of CTP:phosphocholine cytidylyltransferase 1 (AtCCT1)) [Caldo 2019]
Cofactors in Arabidopsis thaliana: FMN (apoprotein noncovalently binds FMN to form the holoprotein nph1) [Christie 1999]; flavin [Christie 1998]; flavin (flavoprotein) [Huala 1997]; flavin (LOV1 and LOV2 may be flavin-binding domains that regulate kinase activity in response to blue light-induced redox changes) [Huala 1997]; ATP [Matsuoka 2005, handran 2006, Boudsocq 2012, Franz 2011, Lu 2011, Trotta 2016b, Mulekar 2015b]
Metals and ions in Arabidopsis thaliana: Ca2+ (3-6fold stimulation) [Harper 1993]; Mg2+ [Matsuoka 2005, handran 2006]; Ca2+ (dependent on) [handran 2006]; Ca2+ (dependent on, the enzymes contain calmodulin-like calcium binding domains, the EF-hands. The plant isozymes display highly variable calcium-dependences for their kinase activities: seven CPKs from subgroups 1 and 2 are clearly sensitive to calcium with different intensities, whereas six CPKs from subgroup 3 exhibit low or no calcium sensitivity to two generic substrates. But all plant isozymes bind calcium, except for CPK25, which is calcium-independent owing to the absence of functional EF-hands. Calcium binding differentially affects CDPK isoforms that may be activated by distinct molecular mechanisms) [Boudsocq 2012]; Mg2+ (required) [Boudsocq 2012, Franz 2011, Lu 2011, Trotta 2016b, Mulekar 2015b]; Ca2+ (dependent on. The CaM-like domain of CPK21 contains, like calmodulin, four single consensus EF-hand motifs forming two pairs of calciumbinding sites) [Franz 2011]
Activators (+) in Arabidopsis thaliana: phosphatidylcholine (stimulation) [Harper 1993]; phosphatidylinositol (stimulation) [Harper 1993]; CDPKs contain an autoinhibitory junction region whose calcium-dependent interaction with the tethered regulatory calmodulin-like domain activates the catalytic kinase domain, activation mechanism of CDPK, overview [handran 2006]; CPK21 from Arabidopsis thaliana is biochemically activated in vivo in response to hyper-osmotic stress. No increase in enzyme activity following hypo-osmotic stress or mechanical stress [Franz 2011]; cytochrome b6f (activation of STN7 via binding of plastoquinol to the cytochrome b6f (Cyt b6f) complex) [Trotta 2016b]
Inhibitors (-) in Arabidopsis thaliana: heparin [Mizoguchi 1993]; the chromophoric domain light-oxygen-voltage-sensing 2 LOV2 of phototropin acts as an intramolecular inhibitor to substrate protein phosphorylation [Matsuoka 2005]; CDPKs contain an autoinhibitory junction region whose calcium-dependent interaction with the tethered regulatory calmodulin-like domain activates the catalytic kinase domain [handran 2006]; EDTA [Lu 2011]; heparin (a specific inhibitor of CK2) [Lu 2011]; DTT [Trotta 2016b]; the enzyme is inhibited by high light [Trotta 2016b]
Specific activity in Arabidopsis thaliana: 0.04 µmol/min/mg (fusion of an amino-terminally truncated AK1 to the C-terminus of glutathione S-transferase, histone III as substrate) [Harper 1993]
Function in Arabidopsis thaliana: evolution (calcium-dependent protein kinases, which contain both calmodulin-like calcium binding and serine/threonine protein kinase domains, are only present in plants and some protozoans) [Boudsocq 2012]; calcium binding differentially affects CDPK isoforms that may be activated by distinct molecular mechanisms [Boudsocq 2012]; physiological function (upon activation by a stimulus, calcium-dependent protein kinases transduce the signal through phosphorylation cascades to induce downstream responses, including transcriptional regulation) [Boudsocq 2012]; evolution (the enzyme belongs to the calcium-dependent protein kinases, that comprise a family of plant serine/threonine protein kinases in which the calcium sensing domain and the kinase effector domain are combined within one molecule) [Franz 2011]; malfunction (loss-of-function seedlings of cpk21 are more tolerant to hyperosmotic stress and mutant plants show increased stress responses with respect to marker gene expression and metabolite accumulation, phenotypes, overview) [Franz 2011]; metabolism (role of CPK21 within a calcium-regulated protein kinase network consisting of mutual interfering signaling components) [Franz 2011]; physiological function (calcium-dependent protein kinases and CBL/CBL interacting protein kinase pairs are able to translate the transient change in the cytosolic free calcium concentration into a phosphorylation signal, CDPKs function in calcium-mediated abiotic stress signaling. CDPKs participate at multiple steps in abscisic acid-dependent and -independent abiotic stress signaling) [Franz 2011]; evolution (casein kinase2 is an evolutionarily conserved serine/threonine protein kinase composed of two catalytic alpha-subunits and two regulatory beta-subunits. Although most of the molecular components responsible for circadian function are not conserved between kingdoms, CK2 is a well-conserved clock component modulating the stability and subcellular localization of essential clock proteins) [Lu 2011]; malfunction (the overall activity of the CK2 holoenzyme is affected by the cka1a2a3 triple mutations, and phosphorylation of CCA1 is reduced in the triple mutant. The photoperiodic flowering response, which is regulated by circadian rhythms, is reduced in the cka1a2a3 triple mutant and the plants flower later under long-day conditions) [Lu 2011]; physiological function (phosphorylation of clock proteins by the enzyme plays a critical role in generating proper circadian rhythms. CK2alpha subunits are important components of the Arabidopsis circadian system and their effects on rhythms are in part due to their phosphorylation of CIRCADIAN CLOCK ASSOCIATED1) [Lu 2011]
Function in Arabidopsis thaliana: physiological function (the fourth alpha subunit of the enzyme functions redundantly in regulating abscisic acid response, lateral root formation and flowering time) [Mulekar 2015a]; physiological function (STN7 kinase catalyzes the phosphorylation of the globally most common membrane proteins, the light-harvesting complex II (LHCII) in plant chloroplasts. Phosphorylation of the enzyme's Thr residues protects STN7 against degradation in darkness, low light and red light, whereas increasing light intensity and far red illumination decrease phosphorylation and induce STN7 degradation. Ser phosphorylation, in turn, occurs under red and low intensity white light, coinciding with the client protein (LHCII) phosphorylation. Ser phosphorylation and activation of the STN7 kinase for subsequent LHCII phosphorylation are heavily affected by pre-illumination conditions. Transitions between the three activity states of the STN7 kinase (deactivated in darkness and far red light, activated in low and red light, inhibited in high light) are shown to modulate the phosphorylation of the STN7 Ser and Thr residues independently of each other. Such dynamic regulation of STN7 kinase phosphorylation is crucial for plant growth and environmental acclimation. Exposure of plants to high light (HL) intensities leads to LHCII dephosphorylation by phosphatase TAP38/PPH1. Detailed of phosphorylation regulation and metabolism, overview) [Trotta 2016b]; malfunction (both CK2 alpha4 single knockout and CK2 alpha3alpha4 double knockout mutants are hyposensitive to abscisic acid induced block of seed germination) [Mulekar 2015b]; physiological function (three of the four CK2 alpha subunit types existing in Arabidopsis act in a functionally redundant manner to regulate various developmental pathways. The fourth alpha subunit in Arabidopsis thaliana, CK2 alpha4, also functions redundantly in regulating abscisic acid response, lateral root formation and flowering time, functionally overlapping role for the CK2 alpha4 subunit in regulating various developmental processes in plants. CK2 alpha4 positively regulates the block of seed germination inpresence of abscisic acid. Arabidopsis, the nuclear CK2 alpha subunits contribute synergistically to the block of seedgermination in response to hormone abscisic acid and salt in aconcentration dependent manner) [Mulekar 2015b]; physiological function (disruption of MLK3 transcript in mlk3 caused early flowering with retarded leaf growth under long-day conditions. MLK3 plays a role in repressing the transition from vegetative to reproductive phase in Arabidopsis thaliana) [Kang 2020]
Expression in Arabidopsis thaliana: no significant alterations in CPK21 gene expression by drought and salt stress [Franz 2011]
Localisation in Arabidopsis thaliana: ribosome [Zhang 1994a, Zhang 1994b]; chloroplast [Matsuoka 2005, Mulekar 2015a]; membrane (all isozymes, except for CPK11 and CPK4) [Boudsocq 2012]; subcellular localizationof isozymes, overview [Boudsocq 2012]; soluble (isozymes CPK2, 3, 4, 5, 11, and 19) [Boudsocq 2012]; thylakoid membrane [Trotta 2016b]; chloroplast (GFP-tagged CK2 alpha4 localizes to the chloroplast in transgenic Arabidopsis seedlings, consistent with the presence of a chloroplast localization signal at the N-terminus of CK2 alpha4 subunit. Subunit CK2 alpha4 also contains the internal conserved nuclear localization signal, NLS) [Mulekar 2015b]; nucleus (in Arabidopsis thaliana, both alpha and beta subunits are redundantly encoded by four genes each and are ubiquitously expressed spatially and developmentally. All the CK2 alpha subunits except alpha4 are nuclear localized. Subunit CK2 alpha4 has an N-terminal chloroplast localization signal and also contains the internal conserved nuclear localization signal, NLS) [Mulekar 2015b]; nucleus [Kang 2020]
Source tissue in Arabidopsis thaliana: root [Boudsocq 2012, Kang 2020]; seedling [Boudsocq 2012, Franz 2011, Lu 2011, Mulekar 2015a, Mulekar 2015b]; leaf [Franz 2011, Trotta 2016b, Mulekar 2015b, Kang 2020]; plant growth conditions and phenotypic analysis of wild-type and mutant plants, overview [Franz 2011]; flower [Kang 2020]; stem [Kang 2020]
Post-translational modification in Arabidopsis thaliana: phosphoprotein (phototropin performs autophosphorylation) [Matsuoka 2005]; phosphoprotein (STN7 possesses one serine, Ser526 in NALAS526ALR, and two threonine phosphosites, Thr537 and Thr541 in T537VT539ET541IDEISDGR, at the C-terminus. The latter are found in several forms, besides the nonphosphorylated and phosphorylated forms, it is found as mis-cleaved peptides on both the N-terminus (LVKTVTETIDEISDGR) and the C-terminus (TVTETIDEISDGRK). Phosphorylation of the Thr residues protects STN7 against degradation in darkness, low light and red light, whereas increasing light intensity and far red illumination decrease phosphorylation and induce STN7 degradation. Ser phosphorylation, in turn, occurs under red and low intensity white light, coinciding with the client protein (LHCII) phosphorylation. Ser526 is detected only in two forms (nonphosphorylated and phosphorylated). Ser phosphorylation and activation of the STN7 kinase for subsequent LHCII phosphorylation are heavily affected by pre-illumination conditions. Transitions between the three activity states of the STN7 kinase (deactivated in darkness and far red light, activated in low and red light, inhibited in high light) are shown to modulate the phosphorylation of the STN7 Ser and Thr residues independently of each other. Detailed of phosphorylation regulation and metabolism, overview) [Trotta 2016b]; phosphoprotein (sucrose nonfermenting 1-related protein kinase 1 (SnRK1) mediates the phosphorylation and concomitant inhibition of CTP:phosphocholine cytidylyltransferase 1 (AtCCT1)) [Caldo 2019]
Variants in Arabidopsis thaliana: D204A (CPK21 kinase-inactive variant with an amino acid substitution in its active site) [Franz 2011]; generation of transgenic Arabidopsis complementation lines coding for tagged CPK21 and CPK21D204A expressed under the control of P35S promotor in the cpk21-1 mutant background. All EF-hand mutants possess reduced activity. Under high calcium conditions, maximum protein kinase activity in all single EF-hand mutant enzymes is about 50% of wild-type CPK21 activity. Mutations of the N-terminal EF-hand pair (EF1/EF2) render the enzyme completely inactive, whereas only residual activity is observed when the C-terminal EF-hand pair (EF3/EF4) is compromised. At the lowest Ca2+ condition, wild-type and the C-terminal EF-hand single mutations still accomplish about 75-80% of the activity compared to respective high Ca2+ conditions. In contrast, only about 30% of residual activity compared to high Ca2+ is observed in CPK21 mutant variants compromised in an N-terminal EF-hand calcium-binding motif. A 3-week salt treatment with 200 mM NaCl causes stunted growth in control plants or CPK23 overexpressing lines but has significantly fewer growth defects in the cpk23 mutant, phenotypes, overview [Franz 2011]; generation of a cka1a2a3 triple mutant, with loss-of-function mutations in three nuclear-localized CK2alpha subunits affecting the pace of the circadian clock [Lu 2011]; enzyme knockout by construction of two independent CK2 alpha4 RNAi lines in the CK2 alpha triple mutant background, phenotype, overview. The RNAi lines in the wild-type background show 70-80% relative kinase activity while the relative kinase activity in the RNAi lines in CK2 alpha triple mutant background is reduced to 40-50%. Although the RNAi lines show up to 70-75% reduction inthe transcript level it does not correlate with the reduction seen in the relative kinase activity of the plant extracts. It islikely that the RNAi lines with severe reduction in kinase activity may not be viable and hence are not obtained from the screen [Mulekar 2015b]; K146R (mutation abolishes the catalytic activity) [Kang 2020]
Subunits in Arabidopsis thaliana: x * 52554, calculation from nucleotide sequence [Zhang 1994b]; x * 40100, calculation from nucleotide sequence [Park 1993]; x * 41200, calculation from nucleotide sequence [Park 1993]; x * 72645, calculation from nucleotide sequence [Harper 1993]; phototropin has 2 chromophoric domains, the light-oxygen-voltage-sensing 1 and 2, i.e. LOV1 and LOV2, in the N-terminal half, and a Ser/Thr kinase motif in the C-terminal half [Matsuoka 2005]; monomer (crystal structure, modelling of the activated monomer to account for the intra-molecular recognition of the two domains, overview) [handran 2006]; the autoinhibitory junction region bound to the calmodulin-like domain and Ca2+ forms symmetric dimers with domain-swap interactions, in which the J region of one protomer interacts extensively with the carboxy-terminal EF-hand domain, C-lobe, of the partner protomer [handran 2006]; CDPKs consist of a variable N-terminal domain, a conserved serine/threonine kinase domain followed by an autoinhibitory junction region and a C-terminal regulatory CaMLD (CaM-like domain) [Boudsocq 2012]; tetramer (alpha2beta2, the enzyme is composed of two catalytic alpha-subunits and two regulatory beta-subunits) [Lu 2011]; three of the four CK2 alpha subunit types existing in Arabidopsis act in a functionally redundant manner to regulate various developmental pathways [Mulekar 2015b]; tetramer (CK2 is a tetrameric protein composed of two dimers formed of a alpha (catalytic) and a beta (regulatory) subunit each) [Mulekar 2015b]
Molecular weight in Arabidopsis thaliana: 52554 Da (x * 52554, calculation from nucleotide sequence) [Zhang 1994b]; 40100 Da (x * 40100, calculation from nucleotide sequence) [Park 1993]; 41200 Da (x * 41200, calculation from nucleotide sequence) [Park 1993]; 72645 Da (x * 72645, calculation from nucleotide sequence) [Harper 1993]; 105000 Da [Mindrinos 1994]
pH optimum in Arabidopsis thaliana: 7.8 (assay at) [Matsuoka 2005]; 7.5 (assay at) [Boudsocq 2012]; 7.4 (assay at) [Franz 2011]; 8 (assay at) [Lu 2011]; 7.6 (assay at) [Mulekar 2015b]
Temperature optimum in Arabidopsis thaliana: 30 °C (assay at) [Matsuoka 2005, Boudsocq 2012, Lu 2011, Mulekar 2015b]; 37 °C (assay at) [Franz 2011]
Stability in Arabidopsis thaliana: serine and threonine residues of plant STN7 kinase are differentially phosphorylated upon changing light conditions and specifically influence the activity and stability of the kinase [Trotta 2016b]
Crystal structure in Arabidopsis thaliana: autoinhibitory junction region bound to the calmodulin-like domain and Ca2+, 20 mg/ml protein in 20 mM Tris buffer, pH 7.0, 10 mM CaCl2, 10 mM DTT, mixed with an equal volume of precipitating agent composed of 15% w/v PEG 400, 0.1 M calcium chloride, and 0.1 M sodium acetate at pH 7.6, equilibration against a reservoir of precipitating agent by vapour diffusion at 20°C, X-ray diffraction structure determination and anaylsis at 2.0 A resolution, multiple-wavelength anomalous dispersion [handran 2006]
Cloning in Arabidopsis thaliana: isolation of cDNA [Mizoguchi 1995]; a fusion protein of an amino-terminally truncated AK1 to the C-terminus of glutathione S-transferase is expressed in Escherichia coli [Harper 1993]; expression in Escherichia coli [Mizoguchi 1993, Caldo 2019]; expression of GST-fusion LOV2 and kinase domain LV2-KD of phototropin in Escherichia coli [Matsuoka 2005]; expression of autoinhibitory junction region bound to the calmodulin-like domain, residues Lys428-Gly591, in Escherichia coli [handran 2006]; isozyme quantitative real-time PCR expression analysis, overexpression of 14 isozymes as HA-tagged proteins, driven by the 35S promoter, in transgenic Arabidopsis thaliana plants using Agrobacterium tumefaciens strain GV3101 for transformation, most of them are partially or mainly associated with membranes, in agreement with acylation predictions [Boudsocq 2012]; gene AtCPK21, exon-intron gene structure, transient expression of Strep-tagged wild-type and mutant enzymes in Nicotiana benthamiana leaves [Franz 2011]; gene CKA4 or At2g23070, recombinant overexpression of GFP-tagged subunit CK2 alpha4 in Arabidopsis thaliana via Agrobacterium tumefaciens mediated transformation [Mulekar 2015b]; overexpression of the CTP:phosphocholine cytidylyltransferase (AtCCT1) catalytic domain in Nicotiana benthamiana leaves increased phosphatidylcholine content, and sucrose nonfermenting 1-related protein kinase 1 (SnRK1) co-expression reduces this effect [Caldo 2019]
Purification in Arabidopsis thaliana: fusion protein of an amino-terminally truncated AK1 to the C-terminus of glutathione S-transferase [Harper 1993]; recombinant GST-fusion LOV2 and kinase domain LV2-KD of phototropin from Escherichia coli by glutathione affinity chromatography [Matsuoka 2005]; recombinant HA-tagged isozymes from transgenic overexpressing Arabidopsis thaliana plants by gel filtration and immunoaffinity chromatography on an anti-HA resin [Boudsocq 2012]; recombinant Strep-tagged wild-type and mutant enzymes from Nicotiana benthamiana leaves by affinity chromatography [Franz 2011]; preparation of native thylakoids [Trotta 2016b]
Names used in Arabidopsis thaliana: serine/threonine-protein kinase ASK1 [Theologis 2000, Park 1993]; serine/threonine-protein kinase CTR1 [Kieber 1993, Tabata 2000]; nonphototropic hypocotyl protein 1 [Christie 1999, Christie 1998, Huala 1997, Salanoubat 2000]; NPH1 [Christie 1999]; Phototropin [Christie 1999, Matsuoka 2005]; serine/threonine-protein kinase AtPK1/AtPK6 [Mizoguchi 1995, Zhang 1994a, Zhang 1994b, Salanoubat 2000]; serine/threonine-protein kinase ASK2 [Park 1993, Kotani 1997]; calcium-dependent protein kinase, isoform AK1 [Nakamura 1997, Harper 1993]; SNF1-related protein kinase KIN10 [Le Guen 1994, Le Guen 1992]; AKin10 [Le Guen 1992]; casein kinase I, delta isoform like [Mayer 1999, Mindrinos 1994]; RPS2 [Mindrinos 1994]; casein kinase II [Mizoguchi 1993]; CKII [Mizoguchi 1993]; serine/threonine-protein kinase AtPK19 [Salanoubat 2000]; serine/threonine protein kinase [Asamizu 1998, Hayashida 1993, Franz 2011]; Ser/Thr kinase [Matsuoka 2005, Mulekar 2015b]; calcium-dependent protein kinase [handran 2006, Boudsocq 2012, Franz 2011]; CDPK [handran 2006, Boudsocq 2012]; CPK1 [handran 2006]; CPK [Boudsocq 2012]; CPK21 [Franz 2011]; casein kinase2 [Lu 2011]; CK2 [Lu 2011, Mulekar 2015b]; Ser/Thr protein kinase [Lu 2011]; casein kinase 2 [Mulekar 2015a, Mulekar 2015b]; CK2alpha4 (subunit) [Mulekar 2015a]; serine/threonine-protein kinase7 [Trotta 2016b]; STN7 [Trotta 2016b]; STN7 kinase [Trotta 2016b]; casein kinase 2 alpha4 [Mulekar 2015b]; MLK3 [Kang 2020]; SnRK1 [Caldo 2019]; sucrose nonfermenting 1-related protein kinase 1 [Caldo 2019]

References:
[Theologis 2000] Theologis, A.; Ecker, J.R.; Palm, C.J.; et al. Sequence and analysis of chromosome 1 of the plant Arabidopsis thaliana (2000), Nature, 408, 816-820.
[Kieber 1993] Kieber, J.J.; Rothenberg, M.; Roman, G.; Feldmann, K.A.; Ecker, J.R. CTR1, a negative regulator of the ethylene response pathway in Arabidopsis, encodes a member of the raf family of protein kinases (1993), Cell, 72, 427-441.
[Tabata 2000] Tabata, S.; Kaneko, T.; Nakamura, Y.; Kotani, H.; Kato, T.; et al. Sequence and analysis of chromosome 5 of the plant Arabidopsis thaliana (2000), Nature, 408, 823-826.
[Christie 1999] Christie, J.M.; Salomon, M.; Nozue, K.; Wada, M.; Briggs, W.R. LOV (light, oxygen, or voltage) domains of the blue-light photoreceptor phototropin (nph1): binding sites for the chromophore flavin mononucleotide (1999), Proc. Natl. Acad. Sci. USA, 96, 8779-8783.
[Christie 1998] Christie, J.M.; Reymond, P.; Powell, G.K.; Bernasconi, P.; Raibekas, A.A.; Liscum, E.; Briggs, W.R. Arabidopsis NPH1: a flavoprotein with the properties of a photoreceptor for phototropism (1998), Science, 282, 1698-1701.
[Huala 1997] Huala, E.; Oeller, P.W.; Liscum, E.; Han, I.S.; Larsen, E.; Briggs, W.R. Arabidopsis NPH1: a protein kinase with a putative redox-sensing domain (1997), Science, 278, 2120-2123.
[Mizoguchi 1995] Mizoguchi, T.; Hayashida, N.; Yamaguchi-Shinozaki, K.; Kamada, H.; Shinozaki, K. Two genes that encode ribosomal-protein S6 kinase homologs are induced by cold or salinity stress in Arabidopsis thaliana (1995), FEBS Lett., 358, 199-204.
[Zhang 1994a] Zhang, S.H.; Broome, M.A.; Lawton, M.A.; Hunter, T.; Lamb, C.J. Atpk1, a novel ribosomal protein kinase gene from Arabidopsis. II. Functional and biochemical analysis of the encoded protein (1994), J. Biol. Chem., 269, 17593-17599.
[Zhang 1994b] Zhang, S.H.; Lawton, M.A.; Hunter, T.; Lamb, C.J. Atpk1, a novel ribosomal protein kinase gene from Arabidopsis. I. Isolation, characterization, and expression (1994), J. Biol. Chem., 269, 17586-17592.
[Park 1993] Park, Y.S.; Hong, S.W.; Oh, S.A.; Kwak, J.M.; Lee, H.H.; Nam, H.G. Two putative protein kinases from Arabidopsis thaliana contain highly acidic domains (1993), Plant Mol. Biol., 22, 615-624.
[Kotani 1997] Kotani, H.; Nakamura, Y.; Sato, S.; Kaneko, T.; Asamizu, E.; Miyajima, N.; Tabata, S. Structural analysis of Arabidopsis thaliana chromosome 5. II. Sequence features of the regions of 1,044,062 bp covered by thirteen physically assigned P1 clones (1997), DNA Res., 4, 291-300.
[Nakamura 1997] Nakamura, Y.; Sato, S.; Kaneko, T.; Kotani, H.; Asamizu, E.; Miyajima, N.; Tabata, S. Structural analysis of Arabidopsis thaliana chromosome 5. III. Sequence features of the regions of 1,191,918 bp covered by seventeen physically assigned P1 clones (1997), DNA Res., 4, 401-414.
[Harper 1993] Harper, J.F.; Binder, B.M.; Sussman, M.R. Calcium and lipid regulation of an Arabidopsis protein kinase expressed in Escherichia coli (1993), Biochemistry, 32, 3282-3290.
[Le Guen 1994] Le Guen, L.; Thomas, M.; Kreis, M. Gene density and organization in a small region of the Arabidopsis thaliana genome (1994), Mol. Gen. Genet., 245, 390-396.
[Le Guen 1992] Le Guen, L.; Thomas, M.; Bianchi, M.; Halford, N.G.; Kreis, M. Structure and expression of a gene from Arabidopsis thaliana encoding a protein related to SNF1 protein kinase (1992), Gene, 120, 249-254.
[Mayer 1999] Mayer, K.; Schuller, C.; Wambutt, R.; Murphy, G.; et al. Sequence and analysis of chromosome 4 of the plant Arabidopsis thaliana (1999), Nature, 402, 769-777.
[Mindrinos 1994] Mindrinos, M.; Katagiri, F.; Yu, G.L.; Ausubel, F.M. The A. thaliana disease resistance gene RPS2 encodes a protein containing a nucleotide-binding site and leucine-rich repeats (1994), Cell, 78, 1089-1099.
[Mizoguchi 1993] Mizoguchi, T.; Yamaguchi-Shinozaki, K.; Hayashida, N.; Kamada, H.; Shinozaki, K. Cloning and characterization of two cDNAs encoding casein kinase II catalytic subunits in Arabidopsis thaliana (1993), Plant Mol. Biol., 21, 279-289.
[Salanoubat 2000] Salanoubat, M.; Lemcke, K.; Rieger, M.; Ansorge, W.; Unseld, M.; et al. Sequence and analysis of chromosome 3 of the plant Arabidopsis thaliana (2000), Nature, 408, 820-822.
[Asamizu 1998] Asamizu, E.; Sato, S.; Kaneko, T.; Nakamura, Y.; Kotani, H.; Miyajima, N.; Tabata, S. Structural analysis of Arabidopsis thaliana chromosome 5. VIII. Sequence features of the regions of 1,081,958 bp covered by seventeen physically assigned P1 and TAC clones (1998), DNA Res., 5, 379-391.
[Hayashida 1993] Hayashida, N.; Mizoguchi, T.; Shinozaki, K. Cloning and characterization of a plant gene encoding a protein kinase (1993), Gene, 124, 251-255.
[Matsuoka 2005] Matsuoka, D.; Tokutomi, S. Blue light-regulated molecular switch of Ser/Thr kinase in phototropin (2005), Proc. Natl. Acad. Sci. USA, 102, 13337-13342.
[handran 2006] handran, V.; Stollar, E.J.; Lindorff-Larsen, K.; Harper, J.F.; Chazin, W.J.; Dobson, C.M.; Luisi, B.F.; Christodoulou, J. Structure of the regulatory apparatus of a calcium-dependent protein kinase (CDPK): a novel mode of calmodulin-target recognition (2006), J. Mol. Biol., 357, 400-410.
[Boudsocq 2012] Boudsocq, M.; Droillard, M.; Regad, L.; Lauriere, C. Characterization of Arabidopsis calcium-dependent protein kinases: activated or not by calcium? (2012), Biochem. J., 447, 291-299.
[Franz 2011] Franz, S.; Ehlert, B.; Liese, A.; Kurth, J.; Cazale, A.; Romeis, T. Calcium-dependent protein kinase CPK21 functions in abiotic stress response in Arabidopsis thaliana (2011), Mol. Plant, 4, 83-96.
[Lu 2011] Lu, S.; Liu, H.; Knowles, S.; Li, J.; Ma, L.; Tobin, E.; Lin, C. A role for protein kinase casein kinase2 alpha-subunits in the Arabidopsis circadian clock (2011), Plant Physiol., 157, 1537-1545.
[Mulekar 2015a] Mulekar, J.; Huq, E. Arabidopsis casein kinase 2 alpha4 subunit regulates various developmental pathways in a functionally overlapping manner (2015), Plant Sci., 236, 295-303.
[Trotta 2016b] Trotta, A.; Suorsa, M.; Rantala, M.; Lundin, B.; Aro, E. Serine and threonine residues of plant STN7 kinase are differentially phosphorylated upon changing light conditions and specifically influence the activity and stability of the kinase (2016), Plant J., 87, 484-494 .
[Mulekar 2015b] Mulekar, J.; Huq, E. Arabidopsis casein kinase 2 alpha4 subunit regulates various developmental pathways in a functionally overlapping manner (2015), Plant Sci., 236, 295-303 .
[Kang 2020] Kang, J.; Cui, H.; Jia, S.; Liu, W.; Yu, R.; Wu, Z.; Wang, Z. Arabidopsis thaliana MLK3, a plant-specific casein kinase 1, negatively regulates flowering and phosphorylates histone H3 in vitro (2020), Genes (Basel), 11, 345 .
[Caldo 2019] Caldo, K.M.P.; Xu, Y.; Falarz, L.; Jayawardhane, K.; Acedo, J.Z.; Chen, G. Arabidopsis CTP phosphocholine cytidylyltransferase 1 is phosphorylated and inhibited by sucrose nonfermenting 1-related protein kinase 1 (SnRK1) (2019), J. Biol. Chem., 294, 15862-15874 .